XRCC6BP1: innate immunity interactions
Curated in InnateDB. Organism: Homo sapiens.

- AP2B1 interacts with XRCC6BP1 (physical association). two hybrid, PMID 25416956